# 2-imino-3-(7-chloroindol-3-yl)propanoate ammonia-lyase (dichlorochromopyrrolate-forming)
KEGG reaction R09566
Also called: 2-imino-3-(7-chloroindol-3-yl)propanoate:oxygen oxidoreductase (dichlorochromopyrrolate-forming)

Equation
4 2-Imino-3-(7-chloroindol-3-yl)propanoate + Oxygen <=> 2 3,4-Bis(7-chloroindol-3-yl)pyrrole-2,5-dicarboxylate + 2 Ammonia + 2 H2O

Compounds
H2O (C00001, H2O)
Oxygen (C00007, O2)
Ammonia (C00014, NH3)
2-Imino-3-(7-chloroindol-3-yl)propanoate (C19688, C11H9ClN2O2)
3,4-Bis(7-chloroindol-3-yl)pyrrole-2,5-dicarboxylate (C19698, C22H13Cl2N3O4)

Substrate-product pairs
2-Imino-3-(7-chloroindol-3-yl)propanoate / 3,4-Bis(7-chloroindol-3-yl)pyrrole-2,5-dicarboxylate (RC02568)

Pathways
Staurosporine biosynthesis (map00404)
Metabolic pathways (map01100)
Biosynthesis of secondary metabolites (map01110)

Modules
Rebeccamycin biosynthesis, tryptophan => rebeccamycin (M00789)

Enzymes
dichlorochromopyrrolate synthase (EC 1.21.98.2)

Orthologs
dichlorochromopyrrolate synthase / catalase (rebD, K19885)

Cross-references
RHEA: 27396
